50S ribosomal protein L3 (rplC, b3320, UniProt P60438)

Organism: Escherichia coli K-12 MG1655
General function: translation
Specific function: One of two assembly initiator proteins, it binds directly near the 3'-end of the 23S rRNA, where it nucleates assembly of the 50S subunit.

Gene Ontology:
Function: cytosolic large ribosomal subunit; rRNA binding; structural constituent of ribosome; translation